Organism: Homo sapiens
Source: CORUM
Cell line: human umbilical vein endothelial cells
Purification: two hybrid; coimmunoprecipitation; pull down
Reference: PMID 12804766

Subunits (2):
- GCA (grancalcin): Grancalcin
- SRI (sorcin): Sorcin

Complex: Grancalcin-sorcin complex
Functions: calcium ion binding
